# Glucuronamide (JAN/INN)
KEGG drug D01791
Also called: beta-D-Glucopyranuronamide; Guronamin (TN)

[Properties]
Formula: C6H11NO6
Exact mass: 193.0586
Mol weight: 193.15

[Efficacy]
Liver function improving agent

[Classification]
Risk category of Japanese OTC drugs > Third-class OTC drugs > Inorganic and organic chemicals > Glucuronamide

[Cross-references]
CAS: 61914-43-0
PubChem: 7848853
ChEBI: 32323
LigandBox: D01791
J-GLOBAL: J37.143B
